Transcription factor: HSF1 (heat shock transcription factor 1)
Species: Homo sapiens
Database: OmniPath curated transcription factor targets

Targets, with the resources that list them (110):
- ABCB1 (ATP binding cassette subfamily B member 1): CollecTRI, DoRothEA, ExTRI, TRRUST; PMID 10816597, 16382149
- ADAMTS3 (ADAM metallopeptidase with thrombospondin type 1 motif 3): ENCODE-distal
- AGBL5 (AGBL carboxypeptidase 5): ENCODE-proximal
- AJUBA (ajuba LIM protein): ENCODE-proximal
- ALOXE3 (arachidonate epidermal lipoxygenase 3): ENCODE-proximal
- ANG (angiogenin): ENCODE-proximal
- ANKRD30BL (ankyrin repeat domain 30B like): ENCODE-proximal
- ASH2L (ASH2 like, histone lysine methyltransferase complex subunit): ENCODE-distal
- ATG7 (autophagy related 7): CollecTRI, DoRothEA, ExTRI, NTNU.Curated, TRRUST; PMID 23386620
- BAG3 (BAG cochaperone 3): CollecTRI, DoRothEA, DoRothEA-A, ExTRI, HTRI, HTRIdb, TRRUST; PMID 19006120, 20692357, 23983126
- BORCS6 (BLOC-1 related complex subunit 6): ENCODE-proximal
- BRCA1 (BRCA1 DNA repair associated): ENCODE-distal
- CARS1 (cysteinyl-tRNA synthetase 1): ENCODE-distal
- CCDC117 (coiled-coil domain containing 117): ENCODE-proximal
- CCL20 (C-C motif chemokine ligand 20): ENCODE-proximal
- CCT3 (chaperonin containing TCP1 subunit 3): ENCODE-proximal
- CCT4 (chaperonin containing TCP1 subunit 4): ENCODE-proximal
- CCT7 (chaperonin containing TCP1 subunit 7): ENCODE-proximal
- CDKN1A (cyclin dependent kinase inhibitor 1A): CollecTRI, DoRothEA, ExTRI, TRRUST; PMID 20622894
- CENPA (centromere protein A): ENCODE-proximal
- CHORDC1 (cysteine and histidine rich domain containing 1): ENCODE-proximal
- CRYGA (crystallin gamma A): CollecTRI, DoRothEA, ExTRI, NTNU.Curated, TRRUST; PMID 19250318
- CRYGB (crystallin gamma B): CollecTRI, DoRothEA, ExTRI, NTNU.Curated, TRRUST; PMID 19250318
- DAD1 (defender against cell death 1): ENCODE-proximal
- DHRS2 (dehydrogenase/reductase 2): ENCODE-proximal
- DNAJA1 (DnaJ heat shock protein family (Hsp40) member A1): ENCODE-proximal
- DNAJB7 (DnaJ heat shock protein family (Hsp40) member B7): ENCODE-proximal
- DPP9 (dipeptidyl peptidase 9): DoRothEA, ENCODE-proximal, ReMap
- EARS2 (glutamyl-tRNA synthetase 2, mitochondrial): ENCODE-proximal
- EMC9 (ER membrane protein complex subunit 9): ENCODE-proximal
- FBXO15 (F-box protein 15): ENCODE-proximal
- FBXO31 (F-box protein 31): ENCODE-proximal
- FKBP4 (FKBP prolyl isomerase 4): CollecTRI, DoRothEA, TRRUST; PMID 20692357
- FUT4 (fucosyltransferase 4): CollecTRI, DoRothEA, ExTRI, TRRUST; PMID 23959823
- GUCA2B (guanylate cyclase activator 2B): CollecTRI, DoRothEA, TRRUST; PMID 22129966
- HES7 (hes family bHLH transcription factor 7): ENCODE-proximal
- HLA-G (major histocompatibility complex, class I, G): CollecTRI, DoRothEA, ExTRI, HOCOMOCO, JASPAR, TRRUST; PMID 11005379
- HMGN4 (high mobility group nucleosomal binding domain 4): ENCODE-proximal
- HOPX (HOP homeobox): CollecTRI, DoRothEA, TRRUST; PMID 22669480
- HSD17B6 (hydroxysteroid 17-beta dehydrogenase 6): CollecTRI, DoRothEA, ExTRI, TRRUST; PMID 10684980, 16278218, 19818013, 25053922
- HSP90AA1 (heat shock protein 90 alpha family class A member 1): CollecTRI, DoRothEA, ENCODE-proximal, ExTRI, GEREDB, JASPAR, ReMap; PMID 10440232, 15706094, 17965413, 19818013, 20045681, 20668218, 21932106, 9880553
- HSP90AB1 (heat shock protein 90 alpha family class B member 1): CollecTRI, DoRothEA, ENCODE-proximal, ExTRI, HOCOMOCO, ReMap; PMID 15221402, 20185824, 20817212, 21932106, 24384723
- HSP90B2P (heat shock protein 90 beta family member 2, pseudogene): CollecTRI, DoRothEA, ExTRI, TRRUST; PMID 10856293, 11820785, 12917326, 14707147, 15152009, 15221402, 15364926, 15497507 and 14 more
- HSPA1A (heat shock protein family A (Hsp70) member 1A): CollecTRI, DoRothEA, DoRothEA-A, ENCODE-proximal, ExTRI, HOCOMOCO, KEGG, NTNU.Curated, PAZAR, Pavlidis2021, TRRUST; PMID 1508207, 16012946, 16460681, 1717345, 17897941, 20692357, 21932106, 22797943 and 6 more
- HSPA1B (heat shock protein family A (Hsp70) member 1B): CollecTRI, DoRothEA, ENCODE-proximal, ExTRI, KEGG, Pavlidis2021, TRRUST; PMID 11423545, 18434628, 19336471, 20692357, 21085490, 21932106, 24041570
- HSPA1L (heat shock protein family A (Hsp70) member 1 like): DoRothEA, ENCODE-proximal, HOCOMOCO, KEGG
- HSPA4 (heat shock protein family A (Hsp70) member 4): ARACNe-GTEx, CollecTRI, DoRothEA, DoRothEA-A, ExTRI, HTRI, HTRIdb, NTNU.Curated, TRRUST; PMID 10440232, 12007842, 12064483, 12782657, 12805380, 12813038, 14673132, 1508207 and 29 more
- HSPA6 (heat shock protein family A (Hsp70) member 6): CollecTRI, DoRothEA, ENCODE-proximal, JASPAR, KEGG, ReMap, SIGNOR; PMID 12813038
- HSPA8 (heat shock protein family A (Hsp70) member 8): DoRothEA, ENCODE-proximal, HOCOMOCO, JASPAR, KEGG
- HSPD1 (heat shock protein family D (Hsp60) member 1): ENCODE-proximal
- HSPE1 (heat shock protein family E (Hsp10) member 1): ENCODE-proximal
- HSPH1 (heat shock protein family H (Hsp110) member 1): DoRothEA, ENCODE-proximal, HOCOMOCO, JASPAR, ReMap
- IL1B (interleukin 1 beta): CollecTRI, CytReg, DoRothEA, ExTRI, GOA, TRRUST; PMID 10328874, 11801594, 12468538, 22467534, 8926278
- IL32 (interleukin 32): ENCODE-proximal
- ILF2 (interleukin enhancer binding factor 2): ENCODE-proximal
- IPO4 (importin 4): ENCODE-proximal
- JUN (Jun proto-oncogene, AP-1 transcription factor subunit): CollecTRI, DoRothEA, ExTRI, NTNU.Curated, TRRUST; PMID 24127737
- KHDC4 (KH domain containing 4, pre-mRNA splicing factor): ENCODE-distal
- KNL1 (kinetochore scaffold 1): ENCODE-proximal
- LASP1 (LIM and SH3 protein 1): ENCODE-proximal
- LDHA (lactate dehydrogenase A): CollecTRI, DoRothEA, ExTRI, TRRUST; PMID 19668225
- MAP3K14 (mitogen-activated protein kinase kinase kinase 14): ARACNe-GTEx, CollecTRI, DoRothEA, ExTRI, TRRUST; PMID 14655047, 15501017, 19381566, 9801140
- MICA (MHC class I polypeptide-related sequence A): CollecTRI, DoRothEA, ExTRI, TRRUST; PMID 19139882, 23686482, 23902341
- MICB (MHC class I polypeptide-related sequence B): CollecTRI, DoRothEA, TRRUST; PMID 19139882
- MRPL18 (mitochondrial ribosomal protein L18): ENCODE-proximal
- NAT1 (N-acetyltransferase 1): ARACNe-GTEx, CollecTRI, DoRothEA, ExTRI, GEREDB, TRRUST; PMID 20176657
- NDUFS7 (NADH:ubiquinone oxidoreductase core subunit S7): ENCODE-proximal
- NFKB1 (nuclear factor kappa B subunit 1): CollecTRI, DoRothEA, TRRUST; PMID 18689673
- NOP58 (NOP58 ribonucleoprotein): ENCODE-proximal
- NUTF2 (nuclear transport factor 2): ENCODE-proximal
- PCK2 (phosphoenolpyruvate carboxykinase 2, mitochondrial): ENCODE-proximal
- PGAM5 (PGAM family member 5, mitochondrial serine/threonine protein phosphatase): ENCODE-proximal
- PKLR (pyruvate kinase L/R): ENCODE-distal
- PLXDC1 (plexin domain containing 1): ENCODE-proximal
- PNN (pinin, desmosome associated protein): ENCODE-proximal
- POLG (DNA polymerase gamma, catalytic subunit): ENCODE-proximal
- POLK (DNA polymerase kappa): CollecTRI, DoRothEA, ExTRI, TRRUST; PMID 22227292
- POLR3E (RNA polymerase III subunit E): ENCODE-proximal
- PRMT5 (protein arginine methyltransferase 5): ENCODE-proximal
- PSMB5 (proteasome 20S subunit beta 5): ENCODE-proximal
- PSME1 (proteasome activator subunit 1): ENCODE-distal
- RELA (RELA proto-oncogene, NF-kB subunit): ARACNe-GTEx, CollecTRI, DoRothEA, TRRUST; PMID 18689673
- RNASE4 (ribonuclease A family member 4): ENCODE-proximal
- SACM1L (SAC1 like phosphatidylinositide phosphatase): ENCODE-proximal
- SERPINE1 (serpin family E member 1): CollecTRI, DoRothEA, ExTRI, TRRUST; PMID 17259369, 18597060, 19401454
- SESN3 (sestrin 3): CollecTRI, DoRothEA, ExTRI, NTNU.Curated, TRRUST; PMID 23388456
- SHF (Src homology 2 domain containing F): ENCODE-proximal
- SLC40A1 (solute carrier family 40 member 1): ENCODE-distal
- ST13 (ST13 Hsp70 interacting protein): ENCODE-proximal
- STAR (steroidogenic acute regulatory protein): ENCODE-distal
- STIP1 (stress induced phosphoprotein 1): CollecTRI, DoRothEA, ENCODE-proximal, HOCOMOCO, JASPAR, ReMap, TRRUST; PMID 20692357, 22669480
- TCP1 (t-complex 1): ENCODE-proximal
- THTPA (thiamine triphosphatase): ENCODE-proximal
- TIA1 (TIA1 cytotoxic granule associated RNA binding protein): ENCODE-proximal
- TNF (tumor necrosis factor): CollecTRI, CytReg, DoRothEA, ExTRI, GEREDB, NTNU.Curated, TRRUST; PMID 10328874, 10734139, 11734555, 15198852, 18689673, 19846753, 20221720, 22105779 and 3 more
- TRA2B (transformer 2 beta homolog): ENCODE-proximal
- TRIM41 (tripartite motif containing 41): ENCODE-proximal
- UBAP2L (ubiquitin associated protein 2 like): ENCODE-distal
- UBB (ubiquitin B): CollecTRI, DoRothEA, ENCODE-proximal, ReMap, TRRUST; PMID 20692357
- UBC (ubiquitin C): DoRothEA, ENCODE-proximal, ReMap
- UBE2B (ubiquitin conjugating enzyme E2 B): ENCODE-proximal
- UBFD1 (ubiquitin family domain containing 1): ENCODE-proximal
- USPL1 (ubiquitin specific peptidase like 1): ENCODE-proximal
- VRK3 (VRK serine/threonine kinase 3): DoRothEA, ENCODE-proximal, ReMap
- XPNPEP3 (X-prolyl aminopeptidase 3): ENCODE-proximal
- ZNF337 (zinc finger protein 337): ENCODE-proximal
- ZNF460 (zinc finger protein 460): ENCODE-distal
- ZNF473 (zinc finger protein 473): ENCODE-proximal
- ZNF587 (zinc finger protein 587): ENCODE-distal
- ZNF805 (zinc finger protein 805): ENCODE-distal
